Organism: Desulfovibrio vulgaris str. Miyazaki F
Source: RegPrecise 3
Regulator type: Transcription factor
Regulation mode: repressor
Size: 1 genes in 1 operons
Method: comparative genomics reconstruction; positions are relative to the first gene's start codon

Regulated operons:
Operon DvMF_2066
  Site: CATATGAACACGTGTTCATATG at -89 (score 6.5)
  DvMF_2066: heavy metal translocating P-type ATPase

Regulon: SmtB regulon
Biological process: Heavy metal resistance
Regulator family: ArsR
Regulator locus tag: DvMF_1207
Regulog: SmtB - Desulfovibrionales
